Complex: APC/C complex, 1.5 MDa
Species: Homo sapiens
Database: CORUM
Synonyms: Anaphase-promoting complex/cyclosome, 1.5 MDa
Functions: mitotic cell cycle; nucleus; chromosome segregation; exit from mitosis; protein ubiquitination; anaphase-promoting complex-dependent catabolic process
Cell line: HeLa cells
Purification: affinity chromatography technology
Reference: PMID 16275329

Subunits (11):
- ANAPC1 (anaphase promoting complex subunit 1): Anaphase-promoting complex subunit 1
- ANAPC11 (anaphase promoting complex subunit 11): Anaphase-promoting complex subunit 11
- ANAPC2 (anaphase promoting complex subunit 2): Anaphase-promoting complex subunit 2
- ANAPC4 (anaphase promoting complex subunit 4): Anaphase-promoting complex subunit 4
- ANAPC5 (anaphase promoting complex subunit 5): Anaphase-promoting complex subunit 5
- ANAPC7 (anaphase promoting complex subunit 7): Anaphase-promoting complex subunit 7
- CDC16 (cell division cycle 16): Cell division cycle protein 16 homolog
- CDC23 (cell division cycle 23): Cell division cycle protein 23 homolog
- CDC26 (cell division cycle 26): Anaphase-promoting complex subunit CDC26
- CDC27 (cell division cycle 27): Cell division cycle protein 27 homolog
- CDK2AP1 (cyclin dependent kinase 2 associated protein 1): Cyclin-dependent kinase 2-associated protein 1
